Complex: PTF1 complex (Ptf1a, Tcf12, Rbpj)
Organism: Mus musculus
Source: CORUM 5.0

Subunits:
1. Ptf1a
2. Rbpj
3. Tcf12